L-arginine biosynthesis in Streptococcus pyogenes serotype M6 (strain ATCC BAA-946 / MGAS10394)

Class: Amino-acid biosynthesis

Regulator: Arginine repressor, gene argR2 (M6_Spy1826), UniProt Q5X9F2
  Location: Cytoplasm
  Function: Regulates arginine biosynthesis genes.

Sub-pathway: carbamoyl phosphate from bicarbonate
Step 1 of 1: Carbamoyl phosphate synthase small chain, gene carA (M6_Spy0660), UniProt Q5XCR8, EC 6.3.5.5
  hydrogencarbonate + L-glutamine + 2 ATP + H2O = carbamoyl phosphate + L-glutamate + 2 ADP + phosphate + 2 H(+) [RHEA:18633]
  L-glutamine + H2O = L-glutamate + NH4(+) [RHEA:15889]
  Function: Small subunit of the glutamine-dependent carbamoyl phosphate synthetase (CPSase). CPSase catalyzes the formation of carbamoyl phosphate from the ammonia moiety of glutamine, carbonate, and phosphate donated by ATP, constituting the first step of 2 biosynthetic pathways, one leading to arginine and/or urea and the other to pyrimidine nucleotides. The small subunit (glutamine amidotransferase) binds and cleaves glutamine to supply the large subunit with the substrate ammonia.
  Evidence for the pathway: by sequence model
Step 1 of 1: Carbamoyl phosphate synthase large chain, gene carB (M6_Spy0662), UniProt Q5XCR6, EC 6.3.4.16, 6.3.5.5
  hydrogencarbonate + L-glutamine + 2 ATP + H2O = carbamoyl phosphate + L-glutamate + 2 ADP + phosphate + 2 H(+) [RHEA:18633]
  hydrogencarbonate + NH4(+) + 2 ATP = carbamoyl phosphate + 2 ADP + phosphate + 2 H(+) [RHEA:18029]
  Cofactors: Mg(2+), Mn(2+)
  Function: Large subunit of the glutamine-dependent carbamoyl phosphate synthetase (CPSase). CPSase catalyzes the formation of carbamoyl phosphate from the ammonia moiety of glutamine, carbonate, and phosphate donated by ATP, constituting the first step of 2 biosynthetic pathways, one leading to arginine and/or urea and the other to pyrimidine nucleotides. The large subunit (synthetase) binds the substrates ammonia (free or transferred from glutamine from the small subunit), hydrogencarbonate and ATP and carries out an ATP-coupled ligase reaction, activating hydrogencarbonate by forming carboxy phosphate which reacts with ammonia to form carbamoyl phosphate.
  Evidence for the pathway: by sequence model
